RHEA:66628: (2S,4S,5S)-2-amino-6-(3,4-dihydroxyphenyl)-4-hydroxy-5-(methylamino)hexanoyl-[peptidyl-carrier protein] + O2 = (2S,4S)-2-amino-4-[(3S)-7,8-dihydroxy-1,2,3,4-tetrahydroisoquinolin-3-yl]-4-hydroxybutanoyl-[peptidyl-carrier protein] + H2O2

Left side:
- (2S,4S,5S)-2-amino-6-(3,4-dihydroxyphenyl)-4-hydroxy-5-(methylamino)hexanoyl-[peptidyl-carrier protein]: GENERIC:17077; reactive part O-[S-(2S,4S,5S)-2-amino-6-(3,4-dihydroxyphenyl)-4-hydroxy-5-(methylamino)hexanoylpantetheine-4'-phosphoryl]serine residue (CHEBI:167304)
- O2 [dioxygen]: CHEBI:15379; formula O2, charge 0; SMILES O=O
Right side:
- (2S,4S)-2-amino-4-[(3S)-7,8-dihydroxy-1,2,3,4-tetrahydroisoquinolin-3-yl]-4-hydroxybutanoyl-[peptidyl-carrier protein]: GENERIC:17078; reactive part O-{S-(2S,4S)-2-amino-4-[(3S)-7,8-dihydroxy-1,2,3,4-tetrahydroisoquinolin-3-yl]-4-hydroxybutanoylpantetheine-4'-phosphoryl}serine residue (CHEBI:167307)
- H2O2 [hydrogen peroxide]: CHEBI:16240; formula H2O2, charge 0; SMILES OO
Reaction SMILES (left to right): *N[C@@H](COP(=O)([O-])OCC(C)(C)[C@@H](O)C(=O)NCCC(=O)NCCSC(=O)[C@@H]([NH3+])C[C@H](O)[C@H](CC1=CC=C(O)C(O)=C1)[NH2+]C)C(*)=O.O=O>>*N[C@@H](COP(=O)([O-])OCC(C)(C)[C@@H](O)C(=O)NCCC(=O)NCCSC(=O)[C@@H]([NH3+])C[C@H](O)[C@]1([H])CC2=CC=C(O)C(O)=C2C[NH2+]1)C(*)=O.[H]OO[H]
Status: approved, chemically balanced.

Enzymes curated in Swiss-Prot (1 proteins, 1 organisms):
- Aspergillus fumigatus (strain ATCC MYA-4609 / CBS 101355 / FGSC A1100 / Af293) (Neosartorya fumigata): fsqB, Amino acid oxidase fsqB (Q4WD43; physiological direction left-to-right; experimental; PMID:27065235)

Literature: PMID:30194285, PMID:27065235
